Organism: Saccharolobus islandicus (strain M.16.4 / Kamchatka #3) (Sulfolobus islandicus)

Sub-pathway: spermidine from putrescine
Step 1 of 1: Polyamine aminopropyltransferase, gene speE (M164_1378), UniProt C4KHC0, EC 2.5.1.16
  S-adenosyl 3-(methylsulfanyl)propylamine + putrescine = S-methyl-5'-thioadenosine + spermidine + H(+) [RHEA:12721]
  Location: Cytoplasm
  Function: Catalyzes the irreversible transfer of a propylamine group from the amino donor S-adenosylmethioninamine (decarboxy-AdoMet) to putrescine (1,4-diaminobutane) to yield spermidine.
  Evidence for the pathway: by sequence model

Pathway: spermidine biosynthesis (amine and polyamine biosynthesis) in Saccharolobus islandicus (strain M.16.4 / Kamchatka #3) (Sulfolobus islandicus).
